Organism: Homo sapiens
EC: 3.6.1.15

Function:
Has nucleotide phosphatase activity towards ATP, GTP, CTP, TTP and UTP. Hydrolyzes nucleoside diphosphates with lower efficiency.

Reactions catalysed:
Thiamine pyrophosphate + Water <=> Thiamine monophosphate + Phosphate

Enzyme or complex: Cancer-related nucleoside-triphosphatase (NTPCR, UniProt Q9BSD7)